Caption: The polarization of tumour associated macrophages: Circulating monocytes can be recruited to tumour microenvironment where they differentiate into TAMs with various phenotypes ranging from the M1 phenotype to the alternative M2 phenotype. This process including multiple classic factors including IL-4, IL 13, LPS and IFN-γ. M1 phenotype acts as a pro-inflammatory stimuli through secreting large amounts of inflammatory factors like INOS, IL-1β and TNF-α. While M2 phenotype releases TGF-β, IL-4, Arg-1 and IL-10 to regulate the degree of immune response and boost tumour formation. TAMs, tumour-associated macrophages.
Paper: Influence of the Hippo-YAP signalling pathway on tumor associated macrophages (TAMs) and its implications on cancer immunosuppressive microenvironment. Wenjie Yang, et al. Ann Transl Med. 2020 Mar;8(6):399. PMC7186717, F1
Pathway figure: Polarization of tumour associated macrophages: Circulating monocytes can be recruited to tumour microenvironment where they differentiate into TAMs with various phenotypes ranging from the M1 phenotype to the alternative M2 phenotype
